L-arginine biosynthesis in Escherichia coli (strain ATCC 8739 / DSM 1576 / NBRC 3972 / NCIMB 8545 / WDCM 00012 / Crooks)

Class: Amino-acid biosynthesis

Regulator: Arginine repressor, gene argR (EcolC_0469), UniProt B1IQP2
  Location: Cytoplasm
  Function: Regulates arginine biosynthesis genes.

Sub-pathway: L-ornithine from N(2)-acetyl-L-ornithine (linear)
Step 1 of 1: Acetylornithine deacetylase, gene argE (EcolC_4059), UniProt B1IVC1, EC 3.5.1.16
  N(2)-acetyl-L-ornithine + H2O = L-ornithine + acetate [RHEA:15941]
  Cofactors: Zn(2+), Co(2+), glutathione
  Location: Cytoplasm
  Function: Catalyzes the hydrolysis of the amide bond of N(2)-acetylated L-amino acids. Cleaves the acetyl group from N-acetyl-L-ornithine to form L-ornithine, an intermediate in L-arginine biosynthesis pathway, and a branchpoint in the synthesis of polyamines.
  Evidence for the pathway: by sequence model

Sub-pathway: L-arginine from L-ornithine and carbamoyl phosphate
Step 1 of 3: Ornithine carbamoyltransferase, gene argI (EcolC_3758), UniProt B1ISV4, EC 2.1.3.3
  carbamoyl phosphate + L-ornithine = L-citrulline + phosphate + H(+) [RHEA:19513]
  Location: Cytoplasm
  Evidence for the pathway: by sequence model
Step 2 of 3: Argininosuccinate synthase, gene argG (EcolC_0527), UniProt B1IQV0, EC 6.3.4.5
  L-citrulline + L-aspartate + ATP = 2-(N(omega)-L-arginino)succinate + AMP + diphosphate + H(+) [RHEA:10932]
  Location: Cytoplasm
  Evidence for the pathway: by sequence model
Step 3 of 3: Argininosuccinate lyase, gene argH (EcolC_4056), UniProt B1IVB8, EC 4.3.2.1
  2-(N(omega)-L-arginino)succinate = fumarate + L-arginine [RHEA:24020]
  Location: Cytoplasm
  Evidence for the pathway: by sequence model

Sub-pathway: N(2)-acetyl-L-ornithine from L-glutamate
Step 2 of 4: Acetylglutamate kinase, gene argB (EcolC_4057), UniProt B1IVB9, EC 2.7.2.8
  N-acetyl-L-glutamate + ATP = N-acetyl-L-glutamyl 5-phosphate + ADP [RHEA:14629]
  Location: Cytoplasm
  Evidence for the pathway: by sequence model
